Equation: (1S,4aS)-1,4a-dimethyl-1,2,3,4,4a,5,6,8a-octahydronaphthalene + H2O = (-)-geosmin
Left side:
- (1S,4aS)-1,4a-dimethyl-1,2,3,4,4a,5,6,8a-octahydronaphthalene: CHEBI:61680; formula C12H20, charge 0; SMILES C[C@H]1CCC[C@@]2(C)CCC=CC12
- H2O [water]: CHEBI:15377; formula H2O, charge 0; SMILES O
Right side:
- (-)-geosmin [(−)-geosmin]: CHEBI:46702; formula C12H22O, charge 0; SMILES C[C@H]1CCC[C@@]2(C)CCCC[C@]12O
Reaction SMILES (left to right): C[C@H]1CCC[C@@]2(C)CCC=CC12.[H]O[H]>>C[C@H]1CCC[C@@]2(C)CCCC[C@]12O
Status: approved, chemically balanced.

Literature: PMID:17873868, PMID:17080683, PMID:16787064

Enzyme classification: EC 4.1.99.16, geosmin synthase
Rhea entry RHEA:30455.
